Organism: Pongo abelii (Sumatran orangutan) (Pongo pygmaeus abelii)

Member: SUMO-activating enzyme subunit 1, gene SAE1, UniProt Q5NVN7
  Location: Nucleus
  Function: The heterodimer acts as an E1 ligase for SUMO1, SUMO2, SUMO3, and probably SUMO4. It mediates ATP-dependent activation of SUMO proteins followed by formation of a thioester bond between a SUMO protein and a conserved active site cysteine residue on UBA2/SAE2 (By similarity).

Pathway: protein sumoylation (protein modification) in Pongo abelii (Sumatran orangutan) (Pongo pygmaeus abelii).
